UNC13D (Homo sapiens): relations recorded in Comparative Toxicogenomics Database
Pathway Commons computed the links between genes from records about chemicals. Many just mean that two genes share a chemical or a treatment in the cited papers.

UNC13D has its state changed by CXCL8 [PMID 25435355, 28238931]; HSPA1A [PMID 25435355, 31730894].
UNC13D is affected by 2,2',4,4'-Tetrabromodiphenyl ether [PMID 31675489]; 2,4,6-tribromophenol [PMID 31675489]; 2,4-dibromophenyl 2,4,6-tribromophenyl ether [PMID 31675489]; 4,4'-sulfonyldiphenol [PMID 27685785]; N(alpha)-methyl-L-tryptophan [PMID 31054353]; acrolein [PMID 32699268]; acrylamide [PMID 32763439]; all-trans-retinoic acid [PMID 33167477]; alpha-pinene [PMID 32699268]; aristolochic acid A [PMID 33212167]; benzo[a]pyrene [PMID 25435355, 27901495]; benzo[e]pyrene [PMID 30157460]; cisplatin [PMID 27594783]; copper(II) sulfate [PMID 19549813]; cyclosporin A [PMID 25562108]; dicrotophos [PMID 28302478]; doxorubicin [PMID 29803840]; methapyrilene [PMID 30157460]; ozone [PMID 32699268, 35430440]; perfluorooctanoic acid [PMID 27153767]; silicon dioxide [PMID 34973136]; sodium arsenite [PMID 29319823, 33939924, 34032870]; sunitinib [PMID 31533062]; urethane [PMID 28818685]; valproic acid [PMID 29154799].
UNC13D is affected by volatile organic compound [PMID 32699268]; zoledronic acid [PMID 20977926].
UNC13D is in a complex with CAPRIN1.